MNXR196617: S-[(E)-N-hydroxy(indol-3-yl)acetimidoyl]-L-glutathione gamma-glutamylhydrolase

Reaction: (E)-1-(glycyl-L-cystein-S-yl)-2-(1H-indol-3-yl)acetohydroximate + L-glutamate = (E)-1-(glutathione-S-yl)-2-(1H-indol-3-yl)acetohydroximate + H2O
Mass and charge balanced.
EC numbers: 3.4.19.16 (glucosinolate gamma-glutamyl hydrolase)

The same reaction in each source database:
- KEGG R11793 (S-[(E)-N-hydroxy(indol-3-yl)acetimidoyl]-L-glutathione gamma-glutamylhydrolase): S-[(E)-N-Hydroxy(indol-3-yl)acetimidoyl]-L-glutathione + H2O <=> (E)-1-(L-Cysteinylglycine-S-yl)-N-hydroxy-2-(1H-indol-3-yl)ethane-1-imine + L-Glutamate
- Rhea 52764: (E)-1-(glutathione-S-yl)-2-(1H-indol-3-yl)acetohydroximate + H2O = (E)-1-(glycyl-L-cystein-S-yl)-2-(1H-indol-3-yl)acetohydroximate + L-glutamate
